Category: Maf
Organism: Homo sapiens
Source: UniProt family, subfamily

Members (6):
MAF, MAFA, MAFB, MAFF, MAFG, MAFK